# MntR regulon

Organism: Arthrobacter sp. FB24
Source: RegPrecise 3
Regulator type: Transcription factor
Regulation mode: repressor
Size: 4 genes in 2 operons
Method: comparative genomics reconstruction; positions are relative to the first gene's start codon

Regulated operons:
Operon mntR
  Site: GTTCGTTAAGCCTAAC at -46 (score 4.9)
  mntR (Arth_4418): Mn-dependent transcriptional regulator MntR
Operon mtsA-mtsB-mtsC
  Sites: ATTCGGTATGCCTAAA at -7 (score 4.5); TTTCGGTGCGCCAAAG at 15 (score 4.6)
  mtsA (Arth_3280): Manganese ABC transporter, substrate-binding protein
  mtsB (Arth_3279): Manganese ABC transporter, ATP-binding protein
  mtsC (Arth_3278): Manganese ABC transporter, permease protein

Biological process: Manganese homeostasis
Effector: Manganese ion, (Mn2+)
Regulator family: DtxR
Regulator locus tag: Arth_4418
Regulog: MntR - Micrococcineae
